Category: VEGF signaling pathway; MAPK signaling pathway
Organism: Homo sapiens
Source: CPAD, pathway category

Members (2):
- KDR, VEGFA